ModelSEED biochemistry: EC 1.1.1 (part 17 of 21)

2397 reactions.

rxn14150 | D-threitol:NADP+ oxidoreductase | NADP + D-Threitol <=> NADPH + H+ + D-Erythrulose | EC 1.1.1.162; dG'0 6.2 +/- 0.4 kcal/mol (eQuilibrator); KEGG R08573; MetaCyc ERYTHRULOSE-REDUCTASE-RXN, RXN-17773; Rhea 18005, 18006, 18007, 18008; also called D-erythrulose reductase; erythritol:NADP+ oxidoreductase; erythrulose reductase
rxn01855 | Cyclopentanol:NAD+ oxidoreductase | NAD + Cyclopentanol <=> NADH + H+ + Cyclopentanone | EC 1.1.1.163; dG'0 2.2 +/- 0.4 kcal/mol (eQuilibrator); KEGG R02553; MetaCyc CYCLOPENTANOL-DEHYDROGENASE-RXN; Rhea 11728, 11729, 11730, 11731; also called cyclopentanol dehydrogenase
rxn01781 | Hexadecanol:NAD+ oxidoreductase | NAD + Hexadecanol <=> NADH + H+ + Hexadecanal | EC 1.1.1.164, 1.1.1.192; dG'0 6.9 +/- 0.3 kcal/mol (eQuilibrator); KEGG R02462; MetaCyc HEXADECANOL-DEHYDROGENASE-RXN; Rhea 22056, 22057, 22058, 22059; also called hexadecanol dehydrogenase; long chain aldehyde reductase (c16:0)
rxn33151 | Hexadecanol:NAD+ oxidoreductase | NAD + Hexadecanol <=> NADH + H+ + Hexadecanal | EC 1.1.1.164, 1.1.1.192; dG'0 6.9 +/- 0.3 kcal/mol (eQuilibrator); KEGG R02462; MetaCyc HEXADECANOL-DEHYDROGENASE-RXN; Rhea 22056, 22057, 22058, 22059; also called hexadecanol dehydrogenase; long chain aldehyde reductase (c16:0); obsolete duplicate of rxn01781
rxn02785 | 2-Butyne-1,4-diol:NAD+ 1-oxidoreductase | NAD + 2-Butyne-1,4-diol <=> NADH + H+ + 4-Hydroxy-2-butynal | EC 1.1.1.165; dG'0 6.9 +/- 0.3 kcal/mol (eQuilibrator); KEGG R03963; MetaCyc 2-ALKYN-1-OL-DEHYDROGENASE-RXN; Rhea 19101, 19102, 19103, 19104; also called 2-alkyn-1-ol dehydrogenase
rxn03626 | (1S,3R,4S)-3,4-Dihydroxycyclohexane-1-carboxylate:NAD+ 3-oxidoreductase | NAD + (1S,3R,4S)-3,4-Dihydroxycyclohexane-1-carboxylate <=> NADH + H+ + (1S,4S)-4-Hydroxy-3-oxocyclohexane-1-carboxylate | EC 1.1.1.166; dG'0 2.2 +/- 0.4 kcal/mol (eQuilibrator); KEGG R05315; MetaCyc 1.1.1.166-RXN; Rhea 10516, 10517, 10518, 10519; also called (-)t-3,t-4-dihydroxycyclohexane-c-1-carboxylate-NAD+ oxidoreductase; (1S,3R,4S)-3,4-Dihydroxycyclohexane-1-carboxylate:NAD+; 3-oxidoreductase; dihydroxycyclohexanecarboxylate dehydrogenase
rxn02126 | Hydroxymalonate:NAD+ oxidoreductase | NAD + Tartronic acid <=> NADH + H+ + Oxomalonate | EC 1.1.1.167; dG'0 6.4 +/- 0.3 kcal/mol (eQuilibrator); KEGG R02969; MetaCyc HYDROXYMALONATE-DEHYDROGENASE-RXN; Rhea 11284, 11285, 11286, 11287; also called hydroxymalonate dehydrogenase
rxn02259 | (R)-Pantoyl-lactone:NADP+ oxidoreductase (B-specific) | NADP + (R)-Pantolactone <=> NADPH + H+ + 2-Dehydropantolactone | EC 1.1.1.168, 1.1.1.214, 1.1.1.358; dG'0 2.2 +/- 0.4 kcal/mol (eQuilibrator); KEGG R03155; MetaCyc 1.1.1.168-RXN, DEHYDROPANTLACRED-RXN; Rhea 18981, 18982, 18983, 18984; also called (R)-pantolactone:NADP+ oxidoreductase; (R)-pantolactone:NADP+ oxidoreductase (A-specific); 2-dehydropantolactone reductase (A-specific); 2-dehydropantoyl-lactone reductase (A-specific)
rxn16860 | ketopantoyl lactone reductase | NADP + (R)-Pantolactone <=> NADPH + H+ + 2-Dehydropantolactone | EC 1.1.1.168, 1.1.1.214, 1.1.1.358; dG'0 2.2 +/- 0.4 kcal/mol (eQuilibrator); KEGG R03155; MetaCyc 1.1.1.168-RXN, DEHYDROPANTLACRED-RXN; Rhea 18981, 18982, 18983, 18984; also called (R)-Pantoyl-lactone:NADP+ oxidoreductase (B-specific); (R)-pantolactone:NADP+ oxidoreductase; (R)-pantolactone:NADP+ oxidoreductase (A-specific); 2-dehydropantolactone reductase (A-specific); obsolete duplicate of rxn02259
rxn45727 | unnamed reaction | NADPH + H+ => NADP + (R)-Pantolactone | EC 1.1.1.168, 1.1.1.214, 1.1.1.358; MetaCyc 1.1.1.168-RXN; not balanced as written (MI:C:-6/H:-8/O:-3)
rxn01790 | (R)-Pantoate:NADP+ 2-oxidoreductase | NADP + Pantoate <=> NADPH + H+ + 2-Dehydropantoate | EC 1.1.1.169; dG'0 3.9 +/- 0.0 kcal/mol (openTECR); KEGG R02472; MetaCyc 2-DEHYDROPANTOATE-REDUCT-RXN; BiGG DPR, DPRm, ILV5_3, PAN5; Rhea 16233, 16234, 16235, 16236; also called 2-dehydropantoate 2-reductase; 2-dehydropantoate2-reductase; 2-ketopantoate reductase; 2-ketopantoic acid reductase
rxn30146 | 2-DEHYDROPANTOATE-REDUCT-RXN.m | NADP + Pantoate <=> NADPH + H+ + 2-Dehydropantoate | EC 1.1.1.169; dG'0 3.9 +/- 0.0 kcal/mol (openTECR); KEGG R02472; MetaCyc 2-DEHYDROPANTOATE-REDUCT-RXN; BiGG DPR, DPRm, ILV5_3, PAN5; Rhea 16233, 16234, 16235, 16236; also called (R)-Pantoate:NADP+ 2-oxidoreductase; (R)-pantoate:NADP+ 2-oxidoreductase; 2-dehydropantoate 2-reductase; 2-dehydropantoate2-reductase; obsolete duplicate of rxn01790, rxn35353, rxn37906
rxn35353 | Pantoate:NADP+ 2-oxidoreductase, nucleus | NADP + Pantoate <=> NADPH + H+ + 2-Dehydropantoate | EC 1.1.1.169; dG'0 3.9 +/- 0.0 kcal/mol (openTECR); KEGG R02472; MetaCyc 2-DEHYDROPANTOATE-REDUCT-RXN; BiGG DPR, DPRm, ILV5_3, PAN5; Rhea 16233, 16234, 16235, 16236; also called (R)-Pantoate:NADP+ 2-oxidoreductase; (R)-pantoate:NADP+ 2-oxidoreductase; 2-dehydropantoate 2-reductase; 2-dehydropantoate2-reductase; obsolete duplicate of rxn01790, rxn30146, rxn37906
rxn37906 | 2-DEHYDROPANTOATE-REDUCT-RXN.d | NADP + Pantoate <=> NADPH + H+ + 2-Dehydropantoate | EC 1.1.1.169; dG'0 3.9 +/- 0.0 kcal/mol (openTECR); KEGG R02472; MetaCyc 2-DEHYDROPANTOATE-REDUCT-RXN; BiGG DPR, DPRm, ILV5_3, PAN5; Rhea 16233, 16234, 16235, 16236; also called (R)-Pantoate:NADP+ 2-oxidoreductase; (R)-pantoate:NADP+ 2-oxidoreductase; 2-dehydropantoate 2-reductase; 2-dehydropantoate2-reductase; obsolete duplicate of rxn01790, rxn30146, rxn35353
rxn03006 | rxn03006 | 3 O2 + Methostenol => 4 H2O + 3 NADP + CO2 + Lathosterol | EC 1.1.1.170, 1.1.1.270, 1.14.13.72; not balanced as written (MI:C:-63/H:-81/N:-21/O:-51/P:-9|CI:9)
rxn03093 | 3beta-hydroxy-4beta-methyl-5alpha-cholest-7-ene-4alpha-carboxylate:NAD+ 3-oxidoreductase (decarboxylating) | NAD + 3beta-Hydroxy-4beta-methyl-5alpha-cholest-7-ene-4alpha-carboxylate <=> NADH + CO2 + 4alpha-Methyl-5alpha-cholest-7-en-3-one | EC 1.1.1.170; KEGG R04483; MetaCyc 1.1.1.170-RXN; Rhea 20669, 20670, 20671, 20672; also called 3beta-hydroxy-4beta-methyl-5alpha-cholest-7-ene-4alpha-; 3beta-hydroxy-4beta-methyl-5alpha-cholest-7-ene-4alpha-carboxylate:NAD(P)+ 3-oxidoreductase (decarboxylating); 3beta-hydroxy-4beta-methylcholestenecarboxylate 3-dehydrogenase (decarboxylating); 3beta-hydroxy-4beta-methylcholestenoate dehydrogenase
rxn03190 | rxn03190 | 2 CO2 + Zymosterol => 6 NADPH + 6 O2 + 6 H+ | EC 1.1.1.170, 1.1.1.270, 1.14.13.72; not balanced as written (MI:C:97/H:118/N:42/O:109/P:18|CI:-18)
rxn04947 | 3beta-hydroxy-4beta-methyl-5alpha-cholest-7-ene-4alpha-carboxylate:NADP+ 3-oxidoreductase (decarboxylating) | NADP + 3beta-Hydroxy-4beta-methyl-5alpha-cholest-7-ene-4alpha-carboxylate <=> NADPH + CO2 + 4alpha-Methyl-5alpha-cholest-7-en-3-one | EC 1.1.1.170; KEGG R07149; MetaCyc 1.1.1.170-RXN; Rhea 20673, 20674, 20675, 20676; also called 3beta-hydroxy-4beta-methyl-5alpha-cholest-7-ene-4alpha-; 3beta-hydroxy-4beta-methyl-5alpha-cholest-7-ene-4alpha-carboxylate:NAD(P)+ 3-oxidoreductase (decarboxylating); 3beta-hydroxy-4beta-methylcholestenecarboxylate 3-dehydrogenase (decarboxylating); 3beta-hydroxy-4beta-methylcholestenoate dehydrogenase
rxn06655 | R04328 | 3 NADPH + 3 O2 + 3 H+ + Methostenol => 4 H2O + 3 NADP + CO2 + Lathosterol | EC 1.1.1.170, 1.1.1.270, 1.14.13.72; KEGG R04328
rxn07325 | R07494 | NADP + 4alpha-Methylzymosterol-4-carboxylate <=> NADPH + CO2 + 3-Keto-4-methylzymosterol | EC 1.1.1.170; KEGG R07494; MetaCyc RXN66-313
rxn16861 | 3beta-hydroxy-4beta-methylcholestenoate dehydrogenase | 3beta-Hydroxy-4beta-methyl-5alpha-cholest-7-ene-4alpha-carboxylate + NAD-P-OR-NOP <=> CO2 + 4alpha-Methyl-5alpha-cholest-7-en-3-one + NADH-P-OR-NOP | EC 1.1.1.170; MetaCyc 1.1.1.170-RXN; also called 3beta-hydroxy-4beta-methyl-5alpha-cholest-7-ene-4alpha-carboxylate:NAD(P)+ 3-oxidoreductase (decarboxylating); 3beta-hydroxy-4beta-methylcholestenecarboxylate 3-dehydrogenase (decarboxylating); sterol 4alpha-carboxylic decarboxylase; sterol-4alpha-carboxylate 3-dehydrogenase (decarboxylating)
rxn26837 | RXN66-18.c | 4alpha-carboxy-4beta-methyl-5alpha-cholesta-8-en-3beta-ol + NAD-P-OR-NOP <=> CO2 + 4alpha-methyl-5alpha-cholesta-8-en-3-one + NADH-P-OR-NOP | EC 1.1.1.170; MetaCyc RXN66-18
rxn26877 | RXN66-23.c | 4alpha-carboxy-5alpha-cholesta-8-en-3beta-ol + NAD-P-OR-NOP <=> CO2 + 5alpha-cholesta-8-en-3-one + NADH-P-OR-NOP | EC 1.1.1.170; MetaCyc RXN66-23
rxn26926 | RXN66-313.c | 4alpha-Methylzymosterol-4-carboxylate + NAD-P-OR-NOP <=> CO2 + 3-Keto-4-methylzymosterol + NADH-P-OR-NOP | EC 1.1.1.170; MetaCyc RXN66-313
rxn26927 | RXN66-313.c.metaexp.NAD_NADH | NAD + 4alpha-Methylzymosterol-4-carboxylate <=> NADH + CO2 + 3-Keto-4-methylzymosterol | EC 1.1.1.170; MetaCyc RXN-20373, RXN66-313
rxn26928 | RXN66-313.r | 4alpha-Methylzymosterol-4-carboxylate + NAD-P-OR-NOP <=> CO2 + 3-Keto-4-methylzymosterol + NADH-P-OR-NOP | EC 1.1.1.170; MetaCyc RXN66-313; obsolete duplicate of rxn26926
rxn26959 | RXN66-318.c | 4alpha-carboxy-5alpha-cholesta-8,24-dien-3beta-ol + NAD-P-OR-NOP <=> CO2 + 5alpha-cholesta-8,24-dien-3-one + NADH-P-OR-NOP | EC 1.1.1.170; MetaCyc RXN66-318
rxn26960 | RXN66-318.c.metaexp.NADP_NADPH | NADP + 4alpha-carboxy-5alpha-cholesta-8,24-dien-3beta-ol <=> NADPH + CO2 + 5alpha-cholesta-8,24-dien-3-one | EC 1.1.1.170; MetaCyc RXN66-318; Rhea 33455, 33456, 33457, 33458
rxn26961 | RXN66-318.c.metaexp.NAD_NADH | NAD + 4alpha-carboxy-5alpha-cholesta-8,24-dien-3beta-ol <=> NADH + CO2 + 5alpha-cholesta-8,24-dien-3-one | EC 1.1.1.170; MetaCyc RXN66-318; Rhea 47164, 47165, 47166, 47167
rxn26962 | RXN66-318.r | 4alpha-carboxy-5alpha-cholesta-8,24-dien-3beta-ol + NAD-P-OR-NOP <=> CO2 + 5alpha-cholesta-8,24-dien-3-one + NADH-P-OR-NOP | EC 1.1.1.170; MetaCyc RXN66-318; obsolete duplicate of rxn26959
rxn37479 | RXN66-18.c.metaexp.NADP_NADPH | NADP + 4alpha-carboxy-4beta-methyl-5alpha-cholesta-8-en-3beta-ol <=> NADPH + CO2 + 4alpha-methyl-5alpha-cholesta-8-en-3-one | EC 1.1.1.170; MetaCyc RXN66-18; Rhea 46828, 46829, 46830, 46831
rxn37480 | RXN66-18.c.metaexp.NAD_NADH | NAD + 4alpha-carboxy-4beta-methyl-5alpha-cholesta-8-en-3beta-ol <=> NADH + CO2 + 4alpha-methyl-5alpha-cholesta-8-en-3-one | EC 1.1.1.170; MetaCyc RXN66-18; Rhea 47168, 47169, 47170, 47171
rxn37499 | RXN66-23.c.metaexp.NADP_NADPH | NADP + 4alpha-carboxy-5alpha-cholesta-8-en-3beta-ol <=> NADPH + CO2 + 5alpha-cholesta-8-en-3-one | EC 1.1.1.170; MetaCyc RXN66-23; Rhea 46848, 46849, 46850, 46851
rxn37500 | RXN66-23.c.metaexp.NAD_NADH | NAD + 4alpha-carboxy-5alpha-cholesta-8-en-3beta-ol <=> NADH + CO2 + 5alpha-cholesta-8-en-3-one | EC 1.1.1.170; MetaCyc RXN66-23; Rhea 47172, 47173, 47174, 47175
rxn37520 | RXN66-313.r.metaexp.NADP_NADPH | NADP + 4alpha-Methylzymosterol-4-carboxylate <=> NADPH + CO2 + 3-Keto-4-methylzymosterol | EC 1.1.1.170; KEGG R07494; MetaCyc RXN66-313; obsolete duplicate of rxn07325
rxn37521 | RXN66-313.r.metaexp.NAD_NADH | NAD + 4alpha-Methylzymosterol-4-carboxylate <=> NADH + CO2 + 3-Keto-4-methylzymosterol | EC 1.1.1.170; MetaCyc RXN-20373, RXN66-313; obsolete duplicate of rxn26927
rxn37537 | RXN66-318.r.metaexp.NADP_NADPH | NADP + 4alpha-carboxy-5alpha-cholesta-8,24-dien-3beta-ol <=> NADPH + CO2 + 5alpha-cholesta-8,24-dien-3-one | EC 1.1.1.170; MetaCyc RXN66-318; Rhea 33455, 33456, 33457, 33458; obsolete duplicate of rxn26960
rxn37538 | RXN66-318.r.metaexp.NAD_NADH | NAD + 4alpha-carboxy-5alpha-cholesta-8,24-dien-3beta-ol <=> NADH + CO2 + 5alpha-cholesta-8,24-dien-3-one | EC 1.1.1.170; MetaCyc RXN66-318; Rhea 47164, 47165, 47166, 47167; obsolete duplicate of rxn26961
rxn01417 | 2-hydroxyadipate:NAD+ 2-oxidoreductase | NADH + H+ + 2-Oxoadipate <=> NAD + 2-Hydroxyadipate | EC 1.1.1.172; dG'0 -7.2 +/- 0.5 kcal/mol (eQuilibrator); KEGG R01932; MetaCyc 2-OXOADIPATE-REDUCTASE-RXN; Rhea 14793, 14794, 14795, 14796; also called 2-ketoadipate reductase; 2-oxoadipate reductase; alpha-ketoadipate reductase
rxn02770 | L-Rhamnofuranose:NAD+ 1-oxidoreductase | NAD + L-Rhamnofuranose <=> NADH + H+ + L-Rhamno-1,4-lactone | EC 1.1.1.173; dG'0 -2.2 +/- 0.5 kcal/mol (eQuilibrator); KEGG R03942; MetaCyc L-RHAMNOSE-1-DEHYDROGENASE-RXN; Rhea 12649, 12650, 12651, 12652; also called L-rhamnose 1-dehydrogenase
rxn02347 | 2-hydroxycyclohexan-1-one:NAD+ oxidoreductase | NAD + 2-Hydroxycyclohexan-1-one <=> NADH + H+ + Cyclohexan-1,2-dione | EC 1.1.1.174; dG'0 2.2 +/- 0.4 kcal/mol (eQuilibrator); KEGG R03278; also called trans-Cyclohexane-1,2-diol:NAD+ 1-oxidoreductase
rxn02348 | trans-cyclohexane-1,2-diol:NAD+ 1-oxidoreductase | NAD + trans-1,2-Cyclohexanediol <=> NADH + H+ + 2-Hydroxycyclohexan-1-one | EC 1.1.1.174; dG'0 2.2 +/- 0.4 kcal/mol (eQuilibrator); KEGG R03279; MetaCyc CYCLOHEXANE-12-DIOL-DEHYDROGENASE-RXN; Rhea 18141, 18142, 18143, 18144; also called cyclohexane-1,2-diol dehydrogenase
rxn04471 | R06621 | NAD + cis-Cyclohexane-1,2-diol <=> NADH + H+ + 2-Hydroxycyclohexan-1-one | EC 1.1.1.174; dG'0 2.2 +/- 0.4 kcal/mol (eQuilibrator); KEGG R06621
rxn02013 | 3alpha,7alpha,12alpha-trihydroxy-5beta-cholanate:NADP+ 12-oxidoreductase | NADP + Cholate <=> NADPH + H+ + 3alpha,7alpha-Dihydroxy-12-oxo-5beta-cholanate | EC 1.1.1.176; dG'0 2.2 +/- 0.4 kcal/mol (eQuilibrator); KEGG R02793; MetaCyc 1.1.1.176-RXN; Rhea 14129, 14130, 14131, 14132; also called 12-oxidoreductase; 12alpha-hydroxy steroid dehydrogenase; 12alpha-hydroxysteroid dehydrogenase; 12alpha-hydroxysteroid:NADP+ 12-oxidoreductase
rxn00613 | sn-glycerol-3-phosphate:NADP+ 1-oxidoreductase | NADP + Glycerol-3-phosphate <=> NADPH + H+ + Glyceraldehyde3-phosphate | EC 1.1.1.177; dG'0 6.4 +/- 1.6 kcal/mol (dGPredictor); KEGG R00845; MetaCyc 1.1.1.177-RXN; Rhea 19773, 19774, 19775, 19776; also called L-glycerol 3-phosphate:NADP+ oxidoreductase; NADP-specific glycerol 3-phosphate 1-dehydrogenase; NADPH-dependent glycerin-3-phosphate dehydrogenase; glycerin-3-phosphate dehydrogenase
rxn02933 | (2S,3S)-3-hydroxy-2-methylbutanoyl-CoA:NAD+ oxidoreductase | NAD + 2-methyl-3-hydroxy-butyryl-CoA <=> NADH + H+ + 2-Methylacetoacetyl-CoA | EC 1.1.1.178, 1.1.1.35; dG'0 6.4 +/- 0.3 kcal/mol (eQuilibrator); KEGG R04203; MetaCyc 1.1.1.178-RXN; BiGG 3H2MBCOAD, HACD8, HACD9; Rhea 13281, 13282, 13283, 13284; also called 2-methyl-3-hydroxy-butyryl CoA dehydrogenase; 2-methyl-3-hydroxybutyryl coenzyme A dehydrogenase; 3-hydroxy-2-methylbutyryl-CoA dehydrogenase; 3-hydroxy-2-methylbutyryl-CoA-dehydrogenase
rxn31839 | 3-hydroxy-2-methylbutyryl-CoA dehydrogenase | NAD + 2-methyl-3-hydroxy-butyryl-CoA <=> NADH + H+ + 2-Methylacetoacetyl-CoA | EC 1.1.1.178, 1.1.1.35; dG'0 6.4 +/- 0.3 kcal/mol (eQuilibrator); KEGG R04203; MetaCyc 1.1.1.178-RXN; BiGG 3H2MBCOAD, HACD8, HACD9; Rhea 13281, 13282, 13283, 13284; also called (2S,3S)-3-hydroxy-2-methylbutanoyl-CoA:NAD+ oxidoreductase; 2-methyl-3-hydroxy-butyryl CoA dehydrogenase; 2-methyl-3-hydroxybutyryl coenzyme A dehydrogenase; 3-hydroxy-2-methylbutyryl-CoA-dehydrogenase; obsolete duplicate of rxn02933, rxn35545
rxn35545 | (2S,3S)-3-hydroxy-2-methylbutanoyl-CoA:NAD+ oxidoreductase | NAD + 2-methyl-3-hydroxy-butyryl-CoA <=> NADH + H+ + 2-Methylacetoacetyl-CoA | EC 1.1.1.178, 1.1.1.35; dG'0 6.4 +/- 0.3 kcal/mol (eQuilibrator); KEGG R04203; MetaCyc 1.1.1.178-RXN; BiGG 3H2MBCOAD, HACD8, HACD9; Rhea 13281, 13282, 13283, 13284; also called 2-methyl-3-hydroxy-butyryl CoA dehydrogenase; 2-methyl-3-hydroxybutyryl coenzyme A dehydrogenase; 3-hydroxy-2-methylbutyryl-CoA dehydrogenase; 3-hydroxy-2-methylbutyryl-CoA-dehydrogenase; obsolete duplicate of rxn02933, rxn31839
rxn01042 | D-xylose:NADP+ 1-oxidoreductase | NADP + Xylose <=> NADPH + H+ + D-Xylonolactone | EC 1.1.1.179; KEGG R01430; MetaCyc D-XYLOSE-1-DEHYDROGENASE-NADP+-RXN; Rhea 22000, 22001, 22002, 22003
rxn15187 | D-xylose:NADP+ 1-oxidoreductase | NADP + alpha-D-Xylose <=> NADPH + H+ + D-Xylonolactone | EC 1.1.1.179; dG'0 -2.2 +/- 0.5 kcal/mol (eQuilibrator); KEGG R01430; MetaCyc D-XYLOSE-1-DEHYDROGENASE-NADP+-RXN; also called D-xylose (nicotinamide adenine dinucleotide phosphate) dehydrogenase; D-xylose 1-dehydrogenase (NADP); D-xylose 1-dehydrogenase (NADP+); D-xylose-NADP dehydrogenase
rxn15188 | D-xylose:NADP+ 1-oxidoreductase | NADP + beta-D-Xylose <=> NADPH + H+ + D-Xylonolactone | EC 1.1.1.179; dG'0 -2.2 +/- 0.5 kcal/mol (eQuilibrator); KEGG R01430
rxn02972 | 7alpha-Hydroxycholesterol:NAD+ 3-oxidoreductase | NAD + 7alpha-Hydroxycholesterol <=> NADH + H+ + 7alpha-Hydroxycholest-4-en-3-one | EC 1.1.1.181; dG'0 2.2 +/- 0.4 kcal/mol (eQuilibrator); KEGG R04263; MetaCyc 1.1.1.181-RXN; Rhea 11896, 11897, 11898, 11899; also called 3beta-hydroxy-delta5-C27-steroid oxidoreductase; cholest-5-ene-3beta,7alpha-diol 3beta-dehydrogenase; cholest-5-ene-3beta,7alpha-diol:NAD+ 3-oxidoreductase
rxn02973 | Cholest-5-ene-3beta,7alpha-diol:NAD+ 3-oxidoreductase | NADP + 7alpha-Hydroxycholesterol <=> NADPH + H+ + 7alpha-Hydroxycholest-4-en-3-one | EC 1.1.1.181; dG'0 2.2 +/- 0.4 kcal/mol (eQuilibrator); KEGG R04264
rxn13980 | cholest-5-ene-3beta,7alpha,25-triol:NAD+ 3-oxidoreductase | NAD + 7alpha,25-Dihydroxycholesterol <=> NADH + H+ + 7alpha,25-Dihydroxy-4-cholesten-3-one | EC 1.1.1.181; dG'0 2.2 +/- 0.4 kcal/mol (eQuilibrator); KEGG R08723; Rhea 47156, 47157, 47158, 47159
rxn14049 | 3beta,7alpha-dihydroxy-5-cholestenoate:NAD+ 3-oxidoreductase | NAD + 3beta,7alpha-Dihydroxy-5-cholestenoate <=> NADH + H+ + 7alpha-Hydroxy-3-oxo-4-cholestenoate | EC 1.1.1.181; dG'0 2.2 +/- 0.4 kcal/mol (eQuilibrator); KEGG R08728
rxn14174 | 7alpha,27-dihydroxycholesterol:NAD+ 3-oxidoreductase | NAD + 7alpha,27-Dihydroxycholesterol <=> NADH + H+ + 7alpha,26-Dihydroxy-4-cholesten-3-one | EC 1.1.1.181; dG'0 2.2 +/- 0.4 kcal/mol (eQuilibrator); KEGG R08724
rxn14319 | (24S)-cholest-5-ene-3beta,7alpha,24-triol:NAD+ 3-oxidoreductase | NAD + (24S)-Cholest-5-ene-3beta,7alpha,24-triol <=> NADH + H+ + 7alpha,24-Dihydroxy-4-cholesten-3-one | EC 1.1.1.181; dG'0 2.2 +/- 0.4 kcal/mol (eQuilibrator); KEGG R08721
rxn16862 | 3beta-hydroxy-delta5-C27-steroid oxidoreductase | NAD + 7alpha-Hydroxycholesterol <=> NADH + H+ + 7alpha-Hydroxycholest-4-en-3-one | EC 1.1.1.181; dG'0 2.2 +/- 0.4 kcal/mol (eQuilibrator); KEGG R04263; MetaCyc 1.1.1.181-RXN; Rhea 11896, 11897, 11898, 11899; also called 7alpha-Hydroxycholesterol:NAD+ 3-oxidoreductase; cholest-5-ene-3beta,7alpha-diol 3beta-dehydrogenase; cholest-5-ene-3beta,7alpha-diol:NAD+ 3-oxidoreductase; obsolete duplicate of rxn02972
rxn02557 | geraniol:NADP+ oxidoreductase | NADP + Geraniol <=> NADPH + H+ + Geranial | EC 1.1.1.183; dG'0 6.9 +/- 0.3 kcal/mol (eQuilibrator); KEGG R03581; MetaCyc ALCOHOL-DEHYDROGENASE-NADP+-RXN, GERANIOL-DEHYDROGENASE-RXN; Rhea 14521, 14522, 14523, 14524; also called geraniol dehydrogenase
rxn07872 | R08083 | NADP + Nerol <=> NADPH + H+ + Neral | EC 1.1.1.183; dG'0 6.9 +/- 0.3 kcal/mol (eQuilibrator); KEGG R08083
rxn07873 | R08084 | NADP + beta-Citronellol <=> NADPH + H+ + (R)-(+)-Citronellal | EC 1.1.1.183, 1.1.1.71; dG'0 6.9 +/- 0.3 kcal/mol (eQuilibrator); KEGG R08084; MetaCyc ALCOHOL-DEHYDROGENASE-NADP+-RXN; also called alcohol dehydrogenase [NAD(P)+]; alcohol dehydrogenase [NAD(P)]; alcohol:NAD(P)+ oxidoreductase; aldehyde reductase (NADPH/NADH)
rxn07874 | R08085 | NADP + (-)-Citronellol <=> NADPH + H+ + (S)-(-)-Citronellal | EC 1.1.1.183, 1.1.1.71; dG'0 6.9 +/- 0.3 kcal/mol (eQuilibrator); KEGG R08085; MetaCyc ALCOHOL-DEHYDROGENASE-NADP+-RXN; also called alcohol dehydrogenase [NAD(P)+]; alcohol dehydrogenase [NAD(P)]; alcohol:NAD(P)+ oxidoreductase; aldehyde reductase (NADPH/NADH)
rxn01881 | (5Z,13E)-(15S)-9alpha,11alpha,15-trihydroxyprosta-5,13-dienoate:NADP+ 9-oxidoreductase | NADP + PGF2a <=> NADPH + H+ + Dinoprostone | EC 1.1.1.184, 1.1.1.189; dG'0 2.2 +/- 0.4 kcal/mol (eQuilibrator); KEGG R02581; MetaCyc PROSTAGLANDIN-E2-9-REDUCTASE-RXN; Rhea 24508, 24509, 24510, 24511; also called (5Z,13E)-(15S)-9alpha,11alpha,15-trihydroxyprosta-5,13-; 9-keto-prostaglandin E2 reductase; 9-ketoprostaglandin reductase; PGE-9-ketoreductase
rxn06412 | Secondary alcohol:NADP+ oxidoreductase | NADP + R-CHOH-R' <=> NADPH + H+ + R-CO-R' | EC 1.1.1.184; KEGG R03557; also called R-CHOH-R':NADP+ oxidoreductase
rxn19252 | prostaglandin 9-ketoreductase | NADP + Secondary-Alcohols <=> NADPH + H+ + LONG-CHAIN-KETONE | EC 1.1.1.184; MetaCyc CARBONYL-REDUCTASE-NADPH-RXN; also called ALR3; Aldehyde reductase I; NADPH-dependent carbonyl reductase; Xenobiotic ketone reductase
rxn27742 | Aldehyde reductase I | NADP + Secondary-Alcohols <=> NADPH + H+ + LONG-CHAIN-KETONE | EC 1.1.1.184; MetaCyc CARBONYL-REDUCTASE-NADPH-RXN; also called ALR3; NADPH-dependent carbonyl reductase; Prostaglandin 9-ketoreductase; Xenobiotic ketone reductase; obsolete duplicate of rxn19252
rxn31369 | short-chain dehydrogenase/reductase (SDR) family protein | NADPH + H+ + Dinoprostone <=> NADP + Prostaglandin F2alpha | EC 1.1.1.184; not balanced as written (CPDFORMERROR)
rxn33360 | (5Z,13E)-(15S)-9alpha,11alpha,15-trihydroxyprosta-5,13- | NADPH + H+ + Dinoprostone <=> NADP + PGF2a | EC 1.1.1.184, 1.1.1.189; dG'0 -2.2 +/- 0.4 kcal/mol (eQuilibrator); KEGG R02581; MetaCyc PROSTAGLANDIN-E2-9-REDUCTASE-RXN; Rhea 24508, 24509, 24510, 24511; also called (5Z,13E)-(15S)-9alpha,11alpha,15-trihydroxyprosta-5,13-dienoate:NADP+ 9-oxidoreductase; 9-keto-prostaglandin E2 reductase; 9-ketoprostaglandin reductase; PGE-9-ketoreductase; obsolete duplicate of rxn01881, rxn33373
rxn33373 | (5Z,13E)-(15S)-9alpha,11alpha,15-trihydroxyprosta-5,13- | NADPH + H+ + Dinoprostone <=> NADP + PGF2a | EC 1.1.1.184, 1.1.1.189; dG'0 -2.2 +/- 0.4 kcal/mol (eQuilibrator); KEGG R02581; MetaCyc PROSTAGLANDIN-E2-9-REDUCTASE-RXN; Rhea 24508, 24509, 24510, 24511; also called (5Z,13E)-(15S)-9alpha,11alpha,15-trihydroxyprosta-5,13-dienoate:NADP+ 9-oxidoreductase; 9-keto-prostaglandin E2 reductase; 9-ketoprostaglandin reductase; PGE-9-ketoreductase; obsolete duplicate of rxn01881, rxn33360
rxn06416 | L-glycol:NAD+ oxidoreductase | NAD + L-Glycol <=> NADH + H+ + 2-Hydroxycarbonyl compound | EC 1.1.1.185; KEGG R03584
rxn06417 | L-glycol:NADP+ oxidoreductase | NADP + L-Glycol <=> NADPH + H+ + 2-Hydroxycarbonyl compound | EC 1.1.1.185; KEGG R03585
rxn20007 | L-(+)-glycol:NAD(P) oxidoreductase | L-Glycol + NAD-P-OR-NOP <=> H+ + 2-Hydroxycarbonyl compound + NADH-P-OR-NOP | EC 1.1.1.185; MetaCyc L-GLYCOL-DEHYDROGENASE-RXN; also called L-glycol dehydrogenase; L-glycol:NAD(P) dehydrogenase; L-glycol:NAD(P)+ oxidoreductase; glycol (nicotinamide adenine dinucleotide (phosphate)) dehydrogenase
rxn02708 | dTDP-D-galactose:NAD+ 6-oxidoreductase | H2O + 2 NAD + dTDP-galactose <=> 2 NADH + 3 H+ + dTDP-D-galacturonate | EC 1.1.1.186; dG'0 -2.5 +/- 0.6 kcal/mol (eQuilibrator); KEGG R03826
rxn04948 | dTDP-D-galactose:NADP+ 6-oxidoreductase | H2O + 2 NADP + dTDP-galactose <=> 2 NADPH + 3 H+ + dTDP-D-galacturonate | EC 1.1.1.186; dG'0 -2.5 +/- 0.6 kcal/mol (eQuilibrator); KEGG R07150; MetaCyc DTDP-GALACTOSE-6-DEHYDROGENASE-RXN; also called dTDP-galactose 6-dehydrogenase; thymidine-diphosphate-galactose dehydrogenase
rxn02438 | GDP-6-deoxy-D-mannose:NAD+ 4-oxidoreductase | NAD + GDP-D-rhamnose <=> NADH + H+ + GDP-4-dehydro-D-rhamnose | EC 1.1.1.187, 1.1.1.281; KEGG R03397; MetaCyc 1.1.1.281-RXN, GDP-4-DEHYDRO-D-RHAMNOSE-REDUCTASE-RXN; Rhea 13825, 13826, 13827, 13828; also called GDP-4-dehydro-6-deoxy-D-mannose reductase; GDP-4-keto-6-deoxy-D-mannose reductase [ambiguous]; GDP-6-deoxy-D-lyxo-4-hexulose reductase; GDP-6-deoxy-D-mannose:NAD(P)+ 4-oxidoreductase (D-rhamnose-forming)
rxn02440 | GDP-6-deoxy-D-mannose:NADP+ 4-oxidoreductase | NADP + GDP-D-rhamnose <=> NADPH + H+ + GDP-4-dehydro-D-rhamnose | EC 1.1.1.187, 1.1.1.281; KEGG R03399; MetaCyc 1.1.1.281-RXN, GDP-4-DEHYDRO-D-RHAMNOSE-REDUCTASE-RXN; BiGG GDPMR; Rhea 13829, 13830, 13831, 13832; also called GDP-4-dehydro-6-deoxy-D-mannose reductase; GDP-4-keto-6-deoxy-D-mannose reductase [ambiguous]; GDP-6-deoxy-D-lyxo-4-hexulose reductase; GDP-6-deoxy-D-mannose:NAD(P)+ 4-oxidoreductase (D-rhamnose-forming)
rxn16882 | GDP-4-keto-D-rhamnose reductase | GDP-D-rhamnose + NAD-P-OR-NOP <=> H+ + GDP-4-dehydro-D-rhamnose + NADH-P-OR-NOP | EC 1.1.1.187, 1.1.1.281; MetaCyc 1.1.1.281-RXN, GDP-4-DEHYDRO-D-RHAMNOSE-REDUCTASE-RXN; also called GDP-4-dehydro-D-rhamnose reductase; GDP-4-keto-6-deoxy-D-mannose reductase; GDP-6-deoxy-D-mannose:NAD(P)+ 4-oxidoreductase; guanosine diphosphate-4-keto-D-rhamnose reductase
rxn01942 | (5Z,13E)-(15S)-9alpha,11alpha,15-trihydroxyprosta-5,13-dienoate:NADP+ 11-oxidoreductase | NADP + PGF2a <=> NADPH + H+ + Prostaglandin D2 | EC 1.1.1.188; dG'0 2.2 +/- 0.4 kcal/mol (eQuilibrator); KEGG R02684; MetaCyc 1.1.1.188-RXN; Rhea 10140, 10141, 10142, 10143; also called (5Z,13E)-(15S)-9alpha,11alpha,15-trihydroxyprosta-5,13-; NADPH-dependent prostaglandin D2 11-keto reductase; PGD2 11-ketoreductase; PGF synthetase
rxn02017 | 11-epi-Prostaglandin F2alpha:NADP+ 11-oxidoreductase | 11-epi-PGF2a => 2 H+ + Prostaglandin D2 | EC 1.1.1.188; dG'0 -11.3 +/- 0.6 kcal/mol (eQuilibrator); not balanced as written (CI:2)
rxn11966 | 11-epi-Prostaglandin F2alpha:NADP+ 11-oxidoreductase | NADP + 11-epi-PGF2a <=> NADPH + H+ + Prostaglandin D2 | EC 1.1.1.188; dG'0 2.2 +/- 0.4 kcal/mol (eQuilibrator); KEGG R02799; MetaCyc RXN-23402; Rhea 45316, 45317, 45318, 45319
rxn32676 | (5Z,13E)-(15S)-9alpha,11alpha,15-trihydroxyprosta-5,13- | NADP + PGF2a <=> NADPH + H+ + Prostaglandin D2 | EC 1.1.1.188; dG'0 2.2 +/- 0.4 kcal/mol (eQuilibrator); KEGG R02684; MetaCyc 1.1.1.188-RXN; Rhea 10140, 10141, 10142, 10143; also called (5Z,13E)-(15S)-9alpha,11alpha,15-trihydroxyprosta-5,13-dienoate:NADP+ 11-oxidoreductase; NADPH-dependent prostaglandin D2 11-keto reductase; PGD2 11-ketoreductase; PGF synthetase; obsolete duplicate of rxn01942, rxn32679
rxn32679 | (5Z,13E)-(15S)-9alpha,11alpha,15-trihydroxyprosta-5,13- | NADP + PGF2a <=> NADPH + H+ + Prostaglandin D2 | EC 1.1.1.188; dG'0 2.2 +/- 0.4 kcal/mol (eQuilibrator); KEGG R02684; MetaCyc 1.1.1.188-RXN; Rhea 10140, 10141, 10142, 10143; also called (5Z,13E)-(15S)-9alpha,11alpha,15-trihydroxyprosta-5,13-dienoate:NADP+ 11-oxidoreductase; NADPH-dependent prostaglandin D2 11-keto reductase; PGD2 11-ketoreductase; PGF synthetase; obsolete duplicate of rxn01942, rxn32676
rxn01938 | indole-3-ethanol:NAD+ oxidoreductase | NAD + Tryptophol <=> NADH + H+ + Indoleacetaldehyde | EC 1.1.1.190; dG'0 6.9 +/- 0.3 kcal/mol (eQuilibrator); KEGG R02679; MetaCyc 1.1.1.190-RXN, RXN-5603; BiGG ALCD26xi, ALCD26xim; Rhea 14873, 14874, 14875, 14876; also called (indol-3-yl)ethanol:NAD+ oxidoreductase; aldehyde dehydrogenase (tryptophol, NAD); indole-3-acetaldehyde reductase (NADH); indoleacetaldehyde reductase
rxn16863 | indole-3-ethanol:NAD+ oxidoreductase | NAD + Tryptophol <=> NADH + H+ + Indoleacetaldehyde | EC 1.1.1.190; dG'0 6.9 +/- 0.3 kcal/mol (eQuilibrator); KEGG R02679; MetaCyc 1.1.1.190-RXN, RXN-5603; BiGG ALCD26xi, ALCD26xim; Rhea 14873, 14874, 14875, 14876; also called (indol-3-yl)ethanol:NAD+ oxidoreductase; aldehyde dehydrogenase (tryptophol, NAD); indole-3-acetaldehyde reductase (NADH); indoleacetaldehyde reductase; obsolete duplicate of rxn01938
rxn01939 | indole-3-ethanol:NADP+ oxidoreductase | NADP + Tryptophol <=> NADPH + H+ + Indoleacetaldehyde | EC 1.1.1.191, 1.1.1.2; dG'0 6.9 +/- 0.3 kcal/mol (eQuilibrator); KEGG R02680; MetaCyc 1.1.1.191-RXN, RXN-10717, RXN-5603; Rhea 17037, 17038, 17039, 17040; also called indole acetaldehyde reductase
rxn06069 | long-chain-alcohol:NAD+ oxidoreductase | H2O + 2 NAD + Long-chain alcohol <=> 2 NADH + 2 H+ + Long-chain carboxylate | EC 1.1.1.192; KEGG R01998; not balanced as written (MI:C:2/H:4)
rxn20051 | long-chain-alcohol dehydrogenase | H2O + 2 NAD + Long-chain-alcohols <=> 2 NADH + 3 H+ + Long-Chain-Carboxylates | EC 1.1.1.192; MetaCyc LONG-CHAIN-ALCOHOL-DEHYDROGENASE-RXN; also called fatty alcohol oxidoreductase; long-chain alcohol dehydrogenase; long-chain-alcohol:NAD+ oxidoreductase; not balanced as written (MI:C:-12/H:-23|CI:1)
rxn44760 | unnamed reaction | H2O + 2 NAD + Long-chain-alcohols <=> 2 NADH + 3 H+ + Long-Chain-Fatty-Acids | EC 1.1.1.192; MetaCyc LONG-CHAIN-ALCOHOL-DEHYDROGENASE-RXN
rxn02474 | 5-amino-6-(5-phosphoribitylamino)uracil:NADP+ 1'-oxidoreductase | NADP + 5-Amino-6--5-phosphoribitylaminouracil <=> NADPH + H+ + 5-Amino-6--5-phosphoribosylaminouracil | EC 1.1.1.193; dG'0 8.0 +/- 0.4 kcal/mol (eQuilibrator); KEGG R03458; MetaCyc RIBOFLAVINSYNREDUC-RXN; BiGG APRAUR, RIB7_2; Rhea 17845, 17846, 17847, 17848; also called 5-amino-6-(5- phosphoribosylamino)uracil reductase (htp reductase); 5-amino-6-(5-phospho-D-ribitylamino)uracil:NADP+ 1'-oxidoreductase; 5-amino-6-(5-phosphoribosylamino)uracil reductase; 5-amino-6--5-phosphoribosylaminouracilreductase
rxn33143 | 5-amino-6-(5-phosphoribitylamino)uracil:NADP+ 1'-oxidoreductase | NADP + 5-Amino-6--5-phosphoribitylaminouracil <=> NADPH + H+ + 5-Amino-6--5-phosphoribosylaminouracil | EC 1.1.1.193; dG'0 8.0 +/- 0.4 kcal/mol (eQuilibrator); KEGG R03458; MetaCyc RIBOFLAVINSYNREDUC-RXN; BiGG APRAUR, RIB7_2; Rhea 17845, 17846, 17847, 17848; also called 5-amino-6-(5- phosphoribosylamino)uracil reductase (htp reductase); 5-amino-6-(5-phospho-D-ribitylamino)uracil:NADP+ 1'-oxidoreductase; 5-amino-6-(5-phosphoribosylamino)uracil reductase; 5-amino-6--5-phosphoribosylaminouracilreductase; obsolete duplicate of rxn02474
rxn01887 | coniferyl alcohol:NADP+ oxidoreductase | NADP + Coniferol <=> NADPH + H+ + Ferulaldehyde | EC 1.1.1.194, 1.1.1.195; dG'0 0.8 +/- 0.7 kcal/mol (openTECR); KEGG R02593; MetaCyc RXN-11654, RXN-2602; Rhea 22444, 22445, 22446, 22447
rxn02189 | cinnamyl-alcohol:NADP+ oxidoreductase | NADPH + H+ + Cinnamaldehyde <=> NADP + Styrylcarbinol | EC 1.1.1.195; dG'0 -6.9 +/- 0.3 kcal/mol (eQuilibrator); KEGG R03054; MetaCyc CINNAMYL-ALCOHOL-DEHYDROGENASE-RXN; Rhea 10392, 10393, 10394, 10395; also called CAD; cinnamyl alcohol dehydrogenase; cinnamyl-alcohol dehydrogenase
rxn02758 | Sinapyl alcohol:NADP+ oxidoreductase | NADPH + H+ + Sinapaldehyde <=> NADP + Sinapyl alcohol | EC 1.1.1.195; dG'0 -6.9 +/- 0.3 kcal/mol (eQuilibrator); KEGG R03918; MetaCyc RXN-1125; Rhea 45704, 45705, 45706, 45707
rxn02814 | 4-coumaryl alcohol:NADP+ oxidoreductase | NADPH + H+ + p-Coumaraldehyde <=> NADP + p-Coumaryl alcohol | EC 1.1.1.195; dG'0 -6.9 +/- 0.3 kcal/mol (eQuilibrator); KEGG R07437; MetaCyc RXN-1102; Rhea 45724, 45725, 45726, 45727
rxn04424 | cinnamyl-alcohol:NADP+ oxidoreductase | NADPH + H+ + 5-Hydroxyconiferaldehyde <=> NADP + 5-Hydroxyconiferyl alcohol | EC 1.1.1.195; dG'0 -6.9 +/- 0.3 kcal/mol (eQuilibrator); KEGG R06570
rxn04425 | cinnamyl-alcohol:NADP+ oxidoreductase | NADPH + H+ + Caffeyl aldehyde <=> NADP + Caffeyl alcohol | EC 1.1.1.195; dG'0 -6.9 +/- 0.3 kcal/mol (eQuilibrator); KEGG R06571; Rhea 45728, 45729, 45730, 45731
rxn32400 | 4-coumaryl alcohol:NADP+ oxidoreductase | NADPH + H+ + p-Coumaraldehyde <=> NADP + coumaryl-alcohol | EC 1.1.1.195; not balanced as written (CPDFORMERROR)
rxn02018 | (5Z,13E)-(15S)-9alpha,15-dihydroxy-11-oxoprosta-5,13-dienoate:NADP+ 15-oxidoreductase | NADP + Prostaglandin D2 <=> NADPH + H+ + (5Z,13E)-9alpha-Hydroxy-11,15-dioxoprosta-5,13-dienoate | EC 1.1.1.196; dG'0 6.4 +/- 0.3 kcal/mol (eQuilibrator); KEGG R02800; MetaCyc 1.1.1.196-RXN; Rhea 20744, 20745, 20746, 20747; also called (5Z,13E)-(15S)-9alpha,15-dihydroxy-11-oxoprosta-5,13-dienoate:NADP+; 15-hydroxy PGD2 dehydrogenase; 15-hydroxyprostaglandin dehydrogenase (NADP); 15-hydroxyprostaglandin-D dehydrogenase (NADP)
rxn03131 | (13E)-(15S)-11alpha,15-dihydroxy-9-oxoprost-13-enoate:NADP+ 15-oxidoreductase | NADP + Alprostadil <=> NADPH + H+ + (13E)-11alpha-Hydroxy-9,15-dioxoprost-13-enoate | EC 1.1.1.197; dG'0 1.4 +/- 0.5 kcal/mol (eQuilibrator); KEGG R04552; MetaCyc 1.1.1.197-RXN; Rhea 11636, 11637, 11638, 11639; also called (13E)-(15S)-11alpha,15-dihydroxy-9-oxoprost-13-enoate:NADP+; 15-hydroxyprostaglandin dehydrogenase (NADP); 15-hydroxyprostaglandin dehydrogenase (NADP+); 15-oxidoreductase
rxn02110 | (+)-borneol:NAD+ oxidoreductase | NAD + d-Borneol <=> NADH + H+ + D-Camphor | EC 1.1.1.198; dG'0 2.2 +/- 0.4 kcal/mol (eQuilibrator); KEGG R02944; MetaCyc +-BORNEOL-DEHYDROGENASE-RXN; also called (+)-borneol dehydrogenase; bicyclic monoterpenol dehydrogenase
rxn05084 | reduced-(S)-usnate:NAD+ oxidoreductase (ether-bond-forming) | NADH + H+ + (S)-usnate <=> NAD + 2-Acetyl-6-(3-acetyl-2,4,6-trihydroxy-5-methylphenyl)-3-hydroxy-6- methyl-2,4-cyclohexadien-1-one | EC 1.1.1.199; KEGG R07345; MetaCyc 1.1.1.199-RXN; Rhea 21876, 21877, 21878, 21879; also called (S)-usnate reductase; L-usnic acid dehydrogenase
rxn00603 | D-Sorbitol 6-phosphate:NADP+ 1-oxidoreductase | NADP + D-glucitol 6-phosphate <=> NADPH + H+ + D-glucose-6-phosphate | EC 1.1.1.200; dG'0 0.9 +/- 0.0 kcal/mol (openTECR); KEGG R00834; MetaCyc ALDOSE-6-PHOSPHATE-REDUCTASE-NADPH-RXN
rxn15070 | D-Sorbitol 6-phosphate:NADP+ 1-oxidoreductase | NADP + D-glucitol 6-phosphate <=> NADPH + H+ + alpha-D-Glucose 6-phosphate | EC 1.1.1.200; dG'0 0.9 +/- 0.0 kcal/mol (openTECR); KEGG R00834
rxn15071 | D-Sorbitol 6-phosphate:NADP+ 1-oxidoreductase | NADP + D-glucitol 6-phosphate <=> NADPH + H+ + beta-D-Glucose 6-phosphate | EC 1.1.1.200; dG'0 0.9 +/- 0.0 kcal/mol (openTECR); KEGG R00834; MetaCyc ALDOSE-6-PHOSPHATE-REDUCTASE-NADPH-RXN; also called A6PR; D-aldose-6-phosphate:NADP+ 1-oxidoreductase; NADP-dependent aldose 6-phosphate reductase; alditol 6-phosphate:NADP 1-oxidoreductase
rxn19126 | aldose-6-phosphate reductase (NADPH) | NADP + D-glucitol 6-phosphate <=> NADPH + H+ + beta-D-Glucose 6-phosphate | EC 1.1.1.200; dG'0 0.9 +/- 0.0 kcal/mol (openTECR); KEGG R00834; MetaCyc ALDOSE-6-PHOSPHATE-REDUCTASE-NADPH-RXN; also called A6PR; D-Sorbitol 6-phosphate:NADP+ 1-oxidoreductase; D-aldose-6-phosphate:NADP+ 1-oxidoreductase; NADP-dependent aldose 6-phosphate reductase; obsolete duplicate of rxn15071, rxn19127